Organism: Homo sapiens
Source: Vesiclepedia, tissue

Members (122):
2, ACE, ACTA1, ACTB, ADAM7, ADGRG2, AK1, AKAP3, AKAP4, ALB, ALDH1A1, ANPEP, ANXA1, ANXA11, ANXA2, ANXA4, ANXA6, APCS, ARF1, ARF5, ARF6, ATP1B3, C4A, C4B, CA4, CAMP, CD63, CD81, CD9, CDC42, CLTC, CLU, CRISP1, CSTB, CYB5R2, DPEP1, ECM1, EDDM3A, EDDM3B, EEF1A1, ELSPBP1, ENO1, EPHX1, EZR, FTH1, FTL, GAPDH, GAPDHS, GDI2, GGT1
GNAI2, GNAS, GNB2, GOT1, GPI, GSTM3, GSTP1, H2AC12, H2AC15, H2BC1, HBA2, HBB, HLA-DRA, HPRT1, HSP90AB1, HSPA2, IFITM3, IMPA1, IST1, KRT1, KRT10, LCN2, LDHA, LDHC, LGALS3BP, MGAM, MIF, MME, MSN, NRAS, OLFM4, PARK7, PDCD6, PDIA3, PEBP1, PGAM2, PGK1, PGK2, PKM, PNP, PPIA, PRDX1, PRDX2, PRDX4, PRDX6, PROM1, PRXL2A, RAB1A, RAB2A, RAB7A
RAB8A, RAC1, RAP1A, RDX, RPS27A, RUVBL1, RUVBL2, SDCBP, SDCBP2, SERPINB6, SLC44A5, STOM, SYPL1, TEKT3, TMED10, TPI1, TSPAN1, TUBA1B, TUBB, YWHAE, YWHAZ, ZPBP

Category: Epididymal fluid